Organism: Homo sapiens
Source: HPA subcellular, additional location

Members (2):
- BTN3A3, NPHP4

Category: Cytosol;Nuclear bodies;Vesicles